A lipid-related gene of Caenorhabditis elegans (LIPID MAPS Proteome Database).

EC Number: 1.3.5.1
Catalytic Activity: Succinate + a quinone = fumarate + a quinol.
Cofactor: Name=[2Fe-2S] cluster; Xref=ChEBI:CHEBI:49601; Evidence={ECO:0000250}; Note=Binds 1 [2Fe-2S] cluster. {ECO:0000250};
Cofactor: Name=[3Fe-4S] cluster; Xref=ChEBI:CHEBI:21137; Evidence={ECO:0000250}; Note=Binds 1 [3Fe-4S] cluster. {ECO:0000250};
Cofactor: Name=[4Fe-4S] cluster; Xref=ChEBI:CHEBI:49883; Evidence={ECO:0000250}; Note=Binds 1 [4Fe-4S] cluster. {ECO:0000250};
Function: Iron-sulfur protein (IP) subunit of succinate dehydrogenase (SDH) that is involved in complex II of the mitochondrial electron transport chain and is responsible for transferring electrons from succinate to ubiquinone (coenzyme Q). {ECO:0000250}.
Pathway: Carbohydrate metabolism; tricarboxylic acid cycle; fumarate from succinate (eukaryal route): step 1/1.
Similarity: Belongs to the succinate dehydrogenase/fumarate reductase iron-sulfur protein family. {ECO:0000305}.
Similarity: Contains 1 2Fe-2S ferredoxin-type domain. {ECO:0000255 PROSITE-ProRule:PRU00465}.
Similarity: Contains 1 4Fe-4S ferredoxin-type domain. {ECO:0000255 PROSITE-ProRule:PRU00711}.
Subcellular Location: Mitochondrion inner membrane {ECO:0000250}; Peripheral membrane protein {ECO:0000250}; Matrix side {ECO:0000250}.
Subunit: Component of complex II composed of four subunits: a flavoprotein (FP), an iron-sulfur protein (IP), and a cytochrome b composed of a large and a small subunit. {ECO:0000250}.
KEGG pathways: Carbon metabolism; Citrate cycle (TCA cycle)
GO function: 2 iron, 2 sulfur cluster binding (ISS); 3 iron, 4 sulfur cluster binding (ISS); 4 iron, 4 sulfur cluster binding (ISS); electron carrier activity (IEA); metal ion binding (IEA); succinate dehydrogenase (ubiquinone) activity (IEA); ubiquinone binding (ISS)
GO process: tricarboxylic acid cycle (IEA)
GO component: mitochondrial inner membrane (ISS); mitochondrial respiratory chain complex II (ISS); mitochondrion (IDA)
Domains: 2Fe-2S ferredoxin, iron-sulphur binding site; 2Fe-2S ferredoxin-type domain; 4Fe-4S ferredoxin, iron-sulphur binding, conserved site; 4Fe-4S ferredoxin-type, iron-sulphur binding domain; Alpha-helical ferredoxin; Beta-grasp domain; Succinate dehydogenase/fumarate reductase N-terminal; Succinate dehydrogenase/fumarate reductase iron-sulphur protein

Name of this entry: sdhb-1, Protein SDHB-1 (Caenorhabditis elegans).